SARNP: innate immunity interactions
Curated in InnateDB. Organism: Homo sapiens.

SARNP interacts with EGR1 (physical association; SARNP dna). chromatin immunoprecipitation array, monocyte, peripheral blood, PMID 19374776
Ubiquitination reaction involving SARNP and UBB (ubiquitination reaction). ubiquitinase assay, T cell, T-lymphocyte cell line, PMID 24816145